MNXR138259: Divinylprotochlorophyllide oxidoreductase (light-dependent, 450 nm)

Reaction: Photon (417 to 472 nm, indigo/blue) + Divinylprotochlorophyllide a + NADPH = NADP(+) + Divinyl chlorophyllide a
Not balanced or not checked.
Compounds:
- Photon (417 to 472 nm, indigo/blue) (MNXM145796; biggM:photon450)
- Divinylprotochlorophyllide a (MNXM147096; biggM:dvpchlda)
- NADPH (MNXM738702; chebi:57783), C21H26N7O17P3, charge -4, SMILES NC(=O)C1=CN([C@@H]2O[C@H](COP(=O)([O-])OP(=O)([O-])OC[C@H]3O[C@@H](N4C=NC5=C4N=CN=C5N)[C@H](OP(=O)([O-])[O-])[C@@H]3O)[C@@H](O)[C@H]2O)C=CC1
- NADP(+) (MNXM5; chebi:58349), C21H25N7O17P3, charge -3, SMILES NC(=O)C1=CC=C[N+]([C@@H]2O[C@H](COP(=O)([O-])OP(=O)([O-])OC[C@H]3O[C@@H](N4C=NC5=C4N=CN=C5N)[C@H](OP(=O)([O-])[O-])[C@@H]3O)[C@@H](O)[C@H]2O)=C1
- Divinyl chlorophyllide a (MNXM726240; biggM:dvchlda)

The same reaction in each source database:
- BiGG DVPCHLD450OR (Divinylprotochlorophyllide oxidoreductase (light-dependent, 450 nm)): Divinyl chlorophyllide a + Nicotinamide adenine dinucleotide phosphate = Divinylprotochlorophyllide a + H+ + Nicotinamide adenine dinucleotide phosphate - reduced + Photon (417 to 472 nm, indigo/blue)
